EC 2.1.1.82: 3-methylquercetin 7-O-methyltransferase (BRENDA)
Reaction: S-adenosyl-L-methionine + 5,7,3',4'-tetrahydroxy-3-methoxyflavone = S-adenosyl-L-homocysteine + 5,3',4'-trihydroxy-3,7-dimethoxyflavone
Class: Transferases > Transferring one-carbon groups > Methyltransferases
Synonyms: 7-OMT, flavone 7-O-methyltransferase, flavonol 7-O-methyltransferase, methyltransferase, flavonol 7-, MT7
KEGG pathways: Biosynthesis of secondary metabolites; Flavone and flavonol biosynthesis
MetaCyc pathways: polymethylated quercetin biosynthesis; polymethylated quercetin glucoside biosynthesis I - quercetin series (Chrysosplenium)

Protein:
- Chrysosplenium americanum, Populus sp. [De Luca 1985, Khouri 1988, Joe 2010]

Reaction and mechanism:
- S-adenosyl-L-methionine + 5,7,3',4'-tetrahydroxy-3-methoxyflavone = S-adenosyl-L-homocysteine + 5,3',4'-trihydroxy-3,7-dimethoxyflavone (ordered bi bi mechanism, S-adenosyl-L-methionine binds first, S-adenosyl-L-homocysteine is the last product released); Chrysosplenium americanum [Khouri 1988]

Natural substrates and products:
- S-adenosyl-L-methionine + 3',4',5,7-tetrahydroxy-3-methoxyflavone -> S-adenosyl-L-homocysteine + 3',4',5-trihydroxy-3,7-dimethoxyflavone (involved with EC 2.1.1.76 and 2.1.1.83 in the methylation of quercetin; product: trivial name 3,7-dimethylquercetin); Chrysosplenium americanum [De Luca 1985]

Substrates and products:
- S-adenosyl-L-methionine + 3',4',5,7-tetrahydroxy-3-methoxyflavone -> S-adenosyl-L-homocysteine + 3',4',5-trihydroxy-3,7-dimethoxyflavone (trivial name 3-methylquercetin, specific for 3-methylquercetin); Chrysosplenium americanum [Khouri 1988]
- S-adenosyl-L-methionine + 3',4',5,7-tetrahydroxy-3-methoxyflavone -> S-adenosyl-L-homocysteine + 3',4',5-trihydroxy-3,7-dimethoxyflavone (trivial name 3-methylquercetin, specific for 3-methylquercetin; product: trivial name 3,7-dimethylquercetin); Chrysosplenium americanum [De Luca 1985]
- S-adenosyl-L-methionine + kaempferol -> 7-O-methylkaempferol; Populus sp. [Joe 2010]
- S-adenosyl-L-methionine + quercetin -> 7-O-methylquercetin; Populus sp. [Joe 2010]

Inhibitors (-):
- Ca2+ (1 mM, 20-50% inhibition); Chrysosplenium americanum [Khouri 1988]
- Co2+ (1 mM, 20-50% inhibition); Chrysosplenium americanum [Khouri 1988]
- Cu2+ (1 mM, 20-50% inhibition); Chrysosplenium americanum [Khouri 1988]
- N-ethylmaleimide; Chrysosplenium americanum [De Luca 1985, Khouri 1988]
- p-chloromercuribenzoate; Chrysosplenium americanum [De Luca 1985, Khouri 1988]
- Zn2+ (1 mM, 20-50% inhibition); Chrysosplenium americanum [Khouri 1988]

KM:
- 0.007 mM for 3',4',5,7-tetrahydroxy-3-methoxyflavone; Chrysosplenium americanum [Khouri 1988]
- 0.0298 mM for quercetin (wild type enzyme, in 10 mM Tris/HCl buffer (pH 7.5), at 37°C); Populus sp. [Joe 2010]
- 0.0324 mM for kaempferol (wild type enzyme, in 10 mM Tris/HCl buffer (pH 7.5), at 37°C); Populus sp. [Joe 2010]
- 0.0324 mM for quercetin (mutant enzyme D257G, in 10 mM Tris/HCl buffer (pH 7.5), at 37°C); Populus sp. [Joe 2010]
- 0.0378 mM for kaempferol (mutant enzyme D257G, in 10 mM Tris/HCl buffer (pH 7.5), at 37°C); Populus sp. [Joe 2010]
- 0.065 mM for S-adenosyl-L-methionine; Chrysosplenium americanum [Khouri 1988]

kcat:
- 0.064 s-1 for kaempferol (wild type enzyme, in 10 mM Tris/HCl buffer (pH 7.5), at 37°C); Populus sp. [Joe 2010]
- 0.064 s-1 for quercetin (mutant enzyme D257G, in 10 mM Tris/HCl buffer (pH 7.5), at 37°C); Populus sp. [Joe 2010]
- 0.07 s-1 for kaempferol (mutant enzyme D257G, in 10 mM Tris/HCl buffer (pH 7.5), at 37°C); Populus sp. [Joe 2010]
- 0.071 s-1 for quercetin (wild type enzyme, in 10 mM Tris/HCl buffer (pH 7.5), at 37°C); Populus sp. [Joe 2010]

kcat/KM:
- 17 mM-1 s-1 for kaempferol (mutant enzyme D257G, in 10 mM Tris/HCl buffer (pH 7.5), at 37°C); Populus sp. [Joe 2010]
- 19 mM-1 s-1 for kaempferol (wild type enzyme, in 10 mM Tris/HCl buffer (pH 7.5), at 37°C); Populus sp. [Joe 2010]
- 19 mM-1 s-1 for quercetin (mutant enzyme D257G, in 10 mM Tris/HCl buffer (pH 7.5), at 37°C); Populus sp. [Joe 2010]
- 24 mM-1 s-1 for quercetin (wild type enzyme, in 10 mM Tris/HCl buffer (pH 7.5), at 37°C); Populus sp. [Joe 2010]

Specific activity:
- 0.011 µmol/min/mg; Chrysosplenium americanum [Khouri 1988]

Source tissue:
- leaf; Chrysosplenium americanum [De Luca 1985]
- leaf (shoot tip); Chrysosplenium americanum [Khouri 1988]

Variants:
- D257G (the mutant methylates the 3-hydroxyl group of flavonols in addition to the 7-hydrdoxyl group); Populus sp. [Joe 2010]
- L101M (the mutant shows wild type reactivity with kaempferol and quercetin); Populus sp. [Joe 2010]

Subunits:
- x * 60000, SDS-PAGE; Populus sp. [Joe 2010]

Molecular weight:
- 57000 Da (gel filtration); Chrysosplenium americanum [De Luca 1985]
- 60000 Da (x * 60000, SDS-PAGE); Populus sp. [Joe 2010]

pH optimum:
- 7.8-8.2; Chrysosplenium americanum [De Luca 1985]

pH range:
- 7.2-9.5 (approx. 50% of maximal activity at pH 7.2 and 9.5); Chrysosplenium americanum [De Luca 1985]

Stability:
- loss of activity during chromatofocusing; Chrysosplenium americanum [De Luca 1985]

Storage:
- -15°C, 200 mM potassium phosphate buffer, pH 8, 20% v/v glycerol, 5 mM dithiothreitol, several months, no loss of activity; Chrysosplenium americanum [De Luca 1985]
- -20°C, 200 mM Tris-HCl, pH 8.0, 10 mM dithiothreitol, 2 months, no loss of activity; Chrysosplenium americanum [Khouri 1988]
- 4°C, 4-6 weeks, 80% loss of activity; Chrysosplenium americanum [De Luca 1985]

Cloning:
- expressed in Escherichia coli BL21 cells; Populus sp. [Joe 2010]

Purification:
- ammonium sulfate, gel filtration, chromatofocusing, ion exchange; Chrysosplenium americanum [Khouri 1988]
- GST affinity column chromatography; Populus sp. [Joe 2010]
- loss of activity during chromatofocusing possibly due to instability of the enzyme in the purified form or to the loss of some factors required for activity; Chrysosplenium americanum [De Luca 1985]

Names used:
- flavone 7-O-methyltransferase; Populus sp. [Joe 2010]
- MT7; Populus sp. [Joe 2010]

References:
[De Luca 1985] De Luca, V.; Ibrahim, R.K. Enzymatic synthesis of polymethylated flavonols in Chrysosplenium americanum. I. Partial purification and some properties of S-adenosyl-L-methionine:flavonol 3-, 6-, 7-, and 4-O-methyltransferases (1985), Arch. Biochem. Biophys., 238, 596-605.
[Khouri 1988] Khouri, H.E.; De Luca, V.; Ibrahim, R.K. Enzymic synthesis of polymethylated flavonols in Chrysosplenium americanum. III. Purification and kinetic analysis of S-adenosyl-L-methionine:3-methylquercetin 7-O-methyltransferase (1988), Arch. Biochem. Biophys., 265, 1-7.
[Joe 2010] Joe, E.J.; Kim, B.G.; An, B.C.; Chong, Y.; Ahn, J.H. Engineering of flavonoid O-methyltransferase for a novel regioselectivity (2010), Mol. Cells, 30, 137-141.